MNXR176898: RXN-6002.c

Reaction: (S)-malate + NAD(P)H = NAD(P) + (3R)-3-hydroxy-4-oxobutanoate + H2O
Not balanced or not checked.
EC numbers: 1.2.1.5 (aldehyde dehydrogenase [NAD(P)(+)])

The same reaction in each source database:
- ModelSEED rxn24126 (RXN-6002.c): H2O + D,L-malic semialdehyde + NAD-P-OR-NOP = 2 H+ + L-Malate + NADH-P-OR-NOP
